enabled by BUB3 Hsap PMID:32284991
Organism: Homo sapiens
Type: Gene Ontology causal activity model

Activities:
1. protein binding, enabled by BUB3 [physical interaction: PMID 32284991]
   input: WAPL [PMID 32284991]

2. protein binding, enabled by WAPL [physical interaction: PMID 32284991]
   input: BUB3 [PMID 32284991]

Gene products: BUB3, WAPL